PCOS–disease subnetwork 26
Protein–Protein Interaction Network Analysis Reveals Several Diseases Highly Associated with Polycystic Ovarian Syndrome. Balqis Ramly, et al. Int J Mol Sci. 2019 Jun;20(12):2959. PMC6627153, Figure 4

PCOS–disease subnetwork 26. Shared proteins and shared pathway (antigen processing and presentation) between PCOS and schizophrenia were identified from this subnetwork. Different coloring of nodes and lines represents PCOS-related proteins (red), shared proteins (orange), PCOS–disease interactions (blue), and protein–pathway interactions (green). Shape of nodes denotes PCOS-related proteins (circle), disease (triangle), and pathway (square).

Possible Homo sapiens genes, matched automatically to the figure's text: HLA-E, HLA-C, LILRB4, HLA-A
